Candidate Homo sapiens genes, from OCR of the figure and alias matching: SRM, AIC, ROS1

Caption: Phylogenetic relationships of algae thiorredoxin-like ferredoxin domains. Detailed rooted circular phylogram representation of the non Nuo24 clades of the tree generated by the maximum likelihood (ML) method (500 bootstraps) on the conserved regions of thiorredoxin-like ferredoxin domains of the species detailed in Table and Additional file . Gray circles represent ML bootstrap values > 50. IDs correspond to Uniprot IDs. Labels in bold are algal sequences. Other sequences from species not included in Additional file were also added to the analysis and are shown by their Uniprot IDs. The scale bar represents 0.1 amino acid substitution per site. The inset is an unrooted radial phylogram representation of the whole tree, which includes the Nuo24 clades, with the ML bootstrap values for the four main subgroups. To view the trimmed MSA used to reconstruct the tree in Phylip format and the raw consensus tree in Newick format, see Additional file . Suc-Fer, ferredoxin-like sucrases
Paper: Analysis of triglyceride synthesis unveils a green algal soluble diacylglycerol acyltransferase and provides clues to potential enzymatic components of the chloroplast pathway. Carolina Bagnato, et al. BMC Genomics. 2017;18:223. PMC5343412, F7
Pathway figure: Phylogenetic relationships of algae thiorredoxin-like ferredoxin domains
